Organism: Mus musculus

Receptors in cell-cell communication lists:
Cd8a (T-cell surface glycoprotein CD8 alpha chain): listed by CellChatDB v2; MHC-I signalling; cell-cell contact; KEGG: mmu04514
Cd8b1: listed by CellChatDB v2; MHC-I signalling; cell-cell contact; KEGG: mmu04514
Kir3dl1 (Killer cell immunoglobulin-like receptor 3DL1): listed by CellChatDB v2; MHC-I signalling; cell-cell contact; PMID 28484462

Ligand: H2-Q6